Curated chemical-gene interactions, Comparative Toxicogenomics Database
Organism: Homo sapiens

Interactions in context:
- CYP2B6 protein results in increased chemical synthesis of the compound (PMID 30906561)

Compound: nicotine imine (MeSH C034629)
